Reactions of EC class 4.3.3 outside named pathways (BKMS-react)

1. 4-nitrophenyl-3-ketovalidamine = 4-nitroaniline + 5-D-(5/6)-5-C-(hydroxymethyl)-2,6-dihydroxycyclohex-2-en-1-one
   enzyme: 3-ketovalidoxylamine C-N-lyase (EC 4.3.3.1)
   note: natural substrates
   ids: KEGG R04367; MetaCyc 3-KETOVALIDOXYLAMINE-C-N-LYASE-RXN; BRENDA BR48359
2. D-ribose 5-phosphate + D-glyceraldehyde 3-phosphate + NH3 = pyridoxal 5'-phosphate + 4 H2O + phosphate
   enzyme: pyridoxal 5'-phosphate synthase (glutamine hydrolysing) (EC 4.3.3.6)
   note: This is one of two reactions catalyzed by the enzyme.  The overall reaction is:  |FRAME: RXN-11322|; natural substrates
   ids: MetaCyc RXN-12590; SABIO-RK 15392; BRENDA BR49786,BS426243
3. J-109303 + beta-D-glucose = J-109384 + H2O
   enzyme: 4'-demethylrebeccamycin synthase (EC 4.3.3.5)
   note: natural substrates
   ids: MetaCyc RXN-10860; BRENDA BS409614
4. D-Glyceraldehyde 3-phosphate + D-Ribulose 5-phosphate + L-Glutamine <=> Pyridoxal phosphate + L-Glutamate + Orthophosphate + 3 H2O
   enzyme: pyridoxal 5'-phosphate synthase (glutamine hydrolysing) (EC 4.3.3.6)
   note: pridoxal 5-phosphate synthase; natural substrates
   ids: KEGG R07456
5. tryptamine + secologanate = (3alphaS,21S)-strictosidinate + H2O
   enzyme: strictosidine synthase (EC 4.3.3.2)
   note: natural substrates
   ids: MetaCyc RXN-19641
6. ditrans,octacis-undecaprenyldiphospho-N-acetyl-(N-acetylglucosaminyl)muramate = ditrans,octacis-undecaprenyldiphospho-(N-acetylglucosaminyl)muramic delta-lactam + acetate
   enzyme:  (EC 4.3.3.M2)
   note: natural substrates
   ids: MetaCyc RXN-21073